HOXA-AS3 (Homo sapiens): relations recorded in Comparative Toxicogenomics Database

HOXA-AS3 is affected by bisphenol A [PMID 33391824]; formaldehyde [PMID 27905399]; mono(2-ethylhexyl) phthalate [PMID 36695872].